SynGO synapse annotation of Cdh13
Organism: Rattus norvegicus
Type: Gene Ontology causal activity model
Rationale: Results Section: "CDH13 is located at inhibitory synapses" -Literal: "To determine the specific synaptic localization of endogenous CDH13, we co-stained hippocampal neurons at 14 days in vitro for CDH13 and the presynaptic markers vesicular glutamate transporter (VGLUT) or vesicular GABA transporter (VGAT) (excitatory and inhibitory, respectively) or the postsynaptic markers PSD95 or gephyrin (excitatory and inhibitory, respectively; Figure 2b). CDH13 colocalized exactly with the presynaptic marker VGAT, but not VGLUT. At the postsynaptic side, CDH13 showed juxtaposed labeling with gephyrin, but not with PSD95.". Experimental description: M&Ms Section: "Immunocytochemistry." -Literal: "Primary hippocampal neuron cultures were prepared from embryonic day 18 (E18) old rats as previously described"
Gene products: Cdh13

Annotated activities:
1. activity of Cdh13 [PMID 26460479]
   occurs in: synapse (part of GABA-ergic synapse (part of hippocampal formation)) [PMID 26460479]